# 3-oxoadipate:NAD(P)+ oxidoreductase
KEGG reaction R06848

Equation:
2,5-Dichloro-4-oxohex-2-enedioate + 2 NADH + 2 H+ <=> 2-Chloro-3-oxoadipate + Hydrochloric acid + 2 NAD+

Compounds:
  NAD+ (C00003, C21H28N7O14P2)
  NADH (C00004, C21H29N7O14P2)
  H+ (C00080, H)
  Hydrochloric acid (C01327, HCl)
  2,5-Dichloro-4-oxohex-2-enedioate (C12835, C6H4Cl2O5)
  2-Chloro-3-oxoadipate (C12836, C6H7ClO5)

Substrate-product pairs:
  NAD+ / NADH (RC00001)
  2,5-Dichloro-4-oxohex-2-enedioate / 2-Chloro-3-oxoadipate (RC01689)

Pathways:
  Chlorocyclohexane and chlorobenzene degradation (map00361)
  Metabolic pathways (map01100)
  Microbial metabolism in diverse environments (map01120)

Enzymes:
  maleylacetate reductase (EC 1.3.1.32)

Orthologs:
  maleylacetate reductase (K00217)
